Simplified ceramide metabolic scheme
Selective Knockdown of Ceramide Synthases Reveals Opposite Roles of Different Ceramide Species in Cardiac Homeostasis. Alexandra M. Wiley, et al. Metabolites. 2025 Sep;15(9). PMC12472135, F1

Simplified ceramide metabolic scheme. There are three main pathways through which sphingolipid metabolites are catabolized or anabolized: the de novo pathway, the salvage pathway, and the sphingomyelin/complex glycosphingolipid pathway. Ceramides created through these different pathways are generally thought to be spatially and functionally distinct. FA–fatty acid. Created with BioRender.com accessed on 8 August 2024
